MNXR106036: Resistance-Nodulation-Cell Division (RND)

Reaction: hydrogencarbonate [side 1] + cholate [side 2] + glutathione [side 1] = hydrogencarbonate [side 2] + cholate [side 1] + glutathione [side 2]
Mass and charge balanced. Transport between compartments.
EC numbers: 2.A.60.1.14

The same reaction in each source database:
- BiGG r2139 (Resistance-Nodulation-Cell Division (RND)): Reduced glutathione [extracellular] + Bicarbonate [extracellular] + Cholate c [cytosol] = Reduced glutathione [cytosol] + Bicarbonate [cytosol] + Cholate c [extracellular]
- VMH r2139: Bicarbonate [cytosol] + Cholate [extracellular] + Reduced glutathione [cytosol] => Bicarbonate [extracellular] + Cholate [cytosol] + Reduced glutathione [extracellular]
